Pathway: tetrahydrofolate interconversion
Organism: Acholeplasma laidlawii (strain PG-8A)

Class: One-carbon metabolism

Member: Formate--tetrahydrofolate ligase, gene fhs (ACL_0032), UniProt A9NE95, EC 6.3.4.3
  (6S)-5,6,7,8-tetrahydrofolate + formate + ATP = (6R)-10-formyltetrahydrofolate + ADP + phosphate [RHEA:20221]
  Evidence for the pathway: by sequence model
Member: Bifunctional protein FolD, gene folD (ACL_0033), UniProt A9NE96, EC 1.5.1.5, 3.5.4.9
  (6R)-5,10-methylene-5,6,7,8-tetrahydrofolate + NADP(+) = (6R)-5,10-methenyltetrahydrofolate + NADPH [RHEA:22812]
  (6R)-5,10-methenyltetrahydrofolate + H2O = (6R)-10-formyltetrahydrofolate + H(+) [RHEA:23700]
  Function: Catalyzes the oxidation of 5,10-methylenetetrahydrofolate to 5,10-methenyltetrahydrofolate and then the hydrolysis of 5,10-methenyltetrahydrofolate to 10-formyltetrahydrofolate.
  Evidence for the pathway: by sequence model
Member: Serine hydroxymethyltransferase, gene glyA (ACL_0047), UniProt A9NEA9, EC 2.1.2.1
  (6R)-5,10-methylene-5,6,7,8-tetrahydrofolate + glycine + H2O = (6S)-5,6,7,8-tetrahydrofolate + L-serine [RHEA:15481]
  Cofactors: pyridoxal 5'-phosphate
  Location: Cytoplasm
  Function: Catalyzes the reversible interconversion of serine and glycine with tetrahydrofolate (THF) serving as the one-carbon carrier. This reaction serves as the major source of one-carbon groups required for the biosynthesis of purines, thymidylate, methionine, and other important biomolecules. Also exhibits THF-independent aldolase activity toward beta-hydroxyamino acids, producing glycine and aldehydes, via a retro-aldol mechanism.
  Evidence for the pathway: by sequence model
